sinigrin + H2O = (Z)-N-(sulfonatooxy)prop-2-enimidothioate + D-glucose + H(+)
Rhea reaction RHEA:69248

Left side:
- sinigrin [sinigrin(1−)]: CHEBI:9162; formula C10H16NO9S2, charge -1; SMILES C=CC/C(=N/OS(=O)(=O)[O-])S[C@@H]1O[C@H](CO)[C@@H](O)[C@H](O)[C@H]1O
- H2O [water]: CHEBI:15377; formula H2O, charge 0; SMILES O
Right side:
- (Z)-N-(sulfonatooxy)prop-2-enimidothioate: CHEBI:183062; formula C4H5NO4S2, charge -2; SMILES C=CC/C([S-])=N/OS(=O)(=O)[O-]
- D-glucose [D-glucopyranose]: CHEBI:4167; formula C6H12O6, charge 0; SMILES OC[C@H]1OC(O)[C@H](O)[C@@H](O)[C@@H]1O
- H(+) [hydron]: CHEBI:15378; formula H, charge 1; SMILES [H+]
Reaction SMILES (left to right): C=CC/C(=N/OS(=O)(=O)[O-])S[C@@H]1O[C@H](CO)[C@@H](O)[C@H](O)[C@H]1O.[H]O[H]>>C=CC/C([S-])=N/OS(=O)(=O)[O-].OC[C@H]1OC(O)[C@H](O)[C@@H](O)[C@@H]1O.[H+]
Status: approved, chemically balanced.
Cross-references: MetaCyc RXN-11183
Specific form of: a (Z)-alkenyl glucosinolate + H2O = a (Z)-N-(sulfonatooxy)alkenimidothioate + D-glucose + H(+) (RHEA:69224)

Literature: PMID:11752388
